glycerol degradation I

Organism: Mycoplasma genitalium G37
Source: MgenCyc 16.0

Identifier: PWY0_381
Pathway class: Pathway
